xylan degradation locus of Bacillus subtilis (PUL0003)
======================================================

Experimentally studied polysaccharide utilization locus (dbCAN-PUL).
Substrate: xylan
Direction: degradation
Organism: Bacillus subtilis
Genome: NC_000964, 1942714-1945654
Loci: xynCD (BSU_18150-BSU_18160)
Evidence: RT-PCR
PMID: 26559526
CAZyme families: GH30_8,GH43_16|CBM6
Paper: Metabolic potential of Bacillus subtilis 168 for the direct conversion of xylans to fermentation products. 26559526, Appl Microbiol Biotechnol. 2016 Feb;100(3):1501-1510. doi: 10.1007/s00253-015-7124-x. Epub 2015 Nov 12.

Methylglucuronoxylans (MeGXn) and methylglucuronoarabinoxylans (MeGAXn) respectively comprise most of the hemicellulose fractions in dicots and monocots and, next to cellulose, are the major resources for the production of fuels and chemicals from lignocellulosics. With either MeGXn or MeGAXn as a substrate, Bacillus subtilis 168 accumulates acidic methylglucuronoxylotriose as a limit product following the uptake and metabolism of neutral xylooligosaccharides. Secreted GH11 endoxylanase (Xyn11A), GH30 endoxylanase (Xyn30C), and GH43 arabinoxylan arabinofuranohydrolase (Axh43) respectively encoded by the xynA, xynC, and xynD genes collectively contribute to the depolymerization of MeGAXn. Studies here demonstrate the complementary roles of these enzymes in the digestion of MeGAXn. Coordinate expression of the xynD and xynC genes defines an operon accounting for the Axh43-catalyzed release of arabinose followed by Xyn30C and Xyn11A-catalyzed depolymerization of MeGAXn. Both sources generate acetate and lactate as the principal fermentation products, with yields of 26 % acetate and 32 % lactate from MeGXn compared to 22 % acetate and 21 % lactate from MeGAXn. These studies of the GH43/GH30/GH11 system in B. subtilis 168 provide a basis for the further development of B. subtilis and related species as biocatalysts for direct conversion of hemicellulose derived from energy crops as well as agricultural and forest residues to chemical feedstocks.

Genes in order:

BSU_18150 (xynC), 1-1269 (-): CAZyme, GH30_8
BSU_18160 (xynD), 1400-2941 (-): CAZyme, GH43_16 + CBM6